Map2k3 (MGI:MGI:1346868)
Organism: Mus musculus
Type: Gene Ontology causal activity model

Annotated activities:
- Map2k3 has MAP kinase kinase activity [PMID 8900184]
- Map2k3 acts causally upstream of or within cardiac muscle contraction [PMID 11593045]
- Map2k3 acts causally upstream of or within positive regulation of MAPK cascade [PMID 15767678]
- Map2k3 acts causally upstream of or within regulation of cytokine production [PMID 10097111]
- Map2k3 acts causally upstream of or within MAPK cascade [PMID 8900184]
- Map2k3 acts causally upstream of or within inflammatory response [PMID 10202148]